Terpendole K
KEGG compound C20552

Properties:
  Formula: C32H39NO5
  Exact mass: 517.2828
  Mol weight: 517.65

Reactions:
  Terpendole C <=> Terpendole K (R10382)

Pathways:
  Indole diterpene alkaloid biosynthesis (map00403)
  Biosynthesis of secondary metabolites (map01110)

Cross-references:
  PubChem: 172232291
